# Abcg5-Abcg8 complex
Organism: Mus musculus
Source: CORUM 5.0

Subunits:
1. Abcg5
2. Abcg8